Possible Homo sapiens genes, matched automatically to the figure's text: LILRB1, LILRB2, LILRB4, LILRB5, LILRB3, TAM, CD68, VEGFA, MTOR, CAMK1, CGAS, VEGFC, EGFR, JAK2, STAT3, HLA-A

Caption: Roles of LILRBs in digestive, respiratory and reproductive cancers. (A) Expression patterns and functional roles of LILRBs in esophageal carcinoma (EC), hepatocellular carcinoma (HCC), gastric cancer (GC), pancreatic ductal adenocarcinoma (PDAC), and colorectal cancer (CRC). The diagrams illustrate their distribution and functions in tumor cells (left) and immune cells (right). In HCC and CRC, LILRB2 regulates proliferation, migration, invasion, epithelial-mesenchymal transition (EMT), and angiogenesis through the ROS/ERK, AKT/ERK, and MAPK/ERK signaling pathways. In CRC, LILRB3 promotes immune escape by modulating the spatial distribution of CD8+ T cells and M2-type tumor-associated macrophages (TAMs) within the tumor microenvironment. (B) In NSCLC, LILRB2 regulates tumor proliferation, migration, invasion, and influences the immune microenvironment through the ERK, SHP2-CaMK1, JAK-STAT3, and PI3K-AKT signaling pathways, thereby promoting tumor progression. Additionally, LILRB2 expression is regulated by EGFR and cGAS-STING pathways. LILRB4 promotes EMT and angiogenesis in NSCLC by activating ERK pathway. In MDSCs, LILRB4 enhances MDSC-mediated tumor metastasis by regulating M2-type macrophage polarization and suppressing the secretion of miR-1 family miRNAs. (C-E) LILRB expression patterns in (C) breast cancer, (D) ovarian cancer, and (E) endometrial cancer, along with their key downstream signaling pathways
Paper: Inhibitory leukocyte immunoglobulin-like receptors, subfamily B (LILRBs) in human diseases: structure, roles, mechanisms, and clinical applications. Yuxiu Zhang, et al. Theranostics. 2025;15(16). PMC12374591, F4
Pathway figure: LILRBs in digestive, respiratory and reproductive cancers
